Caption: Highly interactive module characterizes 19 COPD highly interactive modules obtained from modular analysis of potential dysfunction of COPD. Different color circle dot groups represent 19 different module genes, and the center yellow dot group represents module overlap genes.
Paper: CUL1-Mediated Organelle Fission Pathway Inhibits the Development of Chronic Obstructive Pulmonary Disease. Ran Li, et al. Comput Math Methods Med. 2020;2020:5390107. PMC7271281, Figure 1
Pathway figure: Highly interactive module characterizes 19 COPD highly interactive modules obtained from modular analysis of potential dysfunction of COPD
